Ganglioside GM1b(NeuGc)(d20:0)

SwissLipids class SLM:000758534.
Synonyms: alpha-N-glycoloylneuraminosyl-(2->3)-beta-D-galactosyl-(1->3)-N-acetyl-beta-D-galactosaminyl-(1->4)-beta-D-galactosyl-(1->4)-beta-D-glucosyl-(1<->1')-ceramide(d20:0)(1-)
Parent class: alpha-N-glycoloylneuraminosyl-(2->3)-beta-D-galactosyl-(1->3)-N-acetyl-beta-D-galactosaminyl-(1->4)-beta-D-galactosyl-(1->4)-beta-D-glucosyl-(11')-ceramide(1-)
Formula: C58H101N3O32R
SMILES: O[C@H]1[C@H]([C@H](O[C@H]([C@@H]1O)O[C@@H]2[C@H](O[C@@H](OC[C@@H]([C@@H](CCCCCCCCCCCCCCCCC)O)NC(*)=O)[C@@H]([C@H]2O)O)CO)CO)O[C@H]3[C@@H]([C@H]([C@@H](O)[C@H](O3)CO)O[C@H]4[C@@H]([C@@H](O[C@]5(O[C@]([C@@H]([C@H](C5)O)NC(CO)=O)([C@@H]([C@H](O)CO)O)[H])C([O-])=O)[C@H]([C@H](O4)CO)O)O)NC(C)=O
ChEBI: CHEBI:141975
Lipid structures in the class: 85